Mir465b-1 (MGI:MGI:3718520)
GO-CAM causal activity model. Organism: Mus musculus.

Annotated activities:
- Mir465b-1 acts causally upstream of or within cellular response to leukemia inhibitory factor [expression pattern: PMID 20439489]